PYGM (Homo sapiens): relations recorded in Comparative Toxicogenomics Database
Gene-to-gene relations here were derived automatically, often by joining two papers through a shared chemical. They need not mean that one gene acts on the other.

PYGM has its expression controlled by NOG [PMID 27188386].
PYGM is affected by (-)-epigallocatechin 3-gallate [PMID 22079256]; 2,2',4,4'-Tetrabromodiphenyl ether [PMID 31675489]; 2,4,6-tribromophenol [PMID 31675489]; 2,4-dibromophenyl 2,4,6-tribromophenyl ether [PMID 31675489]; 3,3',5,5'-tetrabromobisphenol A [PMID 31675489]; Licochalcone B [PMID 33647349]; aflatoxin B1 [PMID 30157460]; aristolochic acid A [PMID 33212167]; benzo[a]pyrene [PMID 22228805, 22316170]; bis(2-ethylhexyl) phthalate [PMID 31163220]; bisphenol A [PMID 31675489, 37567409]; butanal [PMID 26079696]; cisplatin [PMID 27392435]; daunorubicin [PMID 26537877, 28940058]; decabromodiphenyl ether [PMID 31675489]; disodium selenite [PMID 18175754]; dorsomorphin [PMID 27188386]; doxorubicin [PMID 26537877, 28940058, 29803840, 30031762]; endosulfan [PMID 26615145]; etoposide [PMID 29397400]; haloperidol [PMID 34122009]; mercury dibromide [PMID 26272509, 27188386]; mitoxantrone [PMID 26537877, 28940058]; ozone [PMID 35430440]; perfluorohexanesulfonic acid [PMID 25812627].
PYGM is affected by perfluorononanoic acid [PMID 21984479, 25812627]; perfluorooctane-1-sulfonic acid [PMID 25812627]; perfluorooctanoic acid [PMID 25812627]; potassium chromate [PMID 22079256]; prednisone [PMID 8815173]; silicon dioxide [PMID 23806026, 25895662]; sodium dichromate [PMID 17685462]; sunitinib [PMID 31533062]; titanium dioxide [PMID 34973136]; urethane [PMID 28818685]; valproic acid [PMID 29154799].